An enzyme class
Reactions measured:
- Oxalyl-CoA <-> CO2 + Formyl-CoA

EC 4.1.1.8, oxalyl-CoA decarboxylase (SABIO-RK enzyme)
Other names: oxalyl-CoA carboxy-lyase (formyl-CoA-forming); oxalyl coenzyme A decarboxylase; oxalyl-CoA carboxy-lyase
Class: Lyases > Carbon-carbon lyases > carboxy-lyases